MNXR199881: reaction in the MetaNetX namespace

Reaction: (2E)-hexenoyl-CoA + CO2 + NADPH = butylmalonyl-CoA + NADP(+)
Mass and charge balanced.
EC numbers: 1.3.1

The same reaction in each source database:
- MetaCyc RXN-23209: butylmalonyl-CoA + NADP+ <= (2E)-hex-2-enoyl-CoA + CO2 + NADPH
